3,5,5-trimethylhexanoylferrocene
Rattus norvegicus, Comparative Toxicogenomics Database, MeSH C050224

Effects on cell and tissue processes:
- [Carbon Monoxide results in decreased xenobiotic catabolic process] which results in decreased degradation of 3,5,5-trimethylhexanoylferrocene, in Liver, Microsomes (PMID 9929512)
- [[Carbon Monoxide results in decreased xenobiotic catabolic process] which results in decreased degradation of 3,5,5-trimethylhexanoylferrocene] which results in decreased abundance of Iron, in Liver, Microsomes (PMID 9929512)
- [NADP results in increased xenobiotic catabolic process] which results in increased degradation of 3,5,5-trimethylhexanoylferrocene, in Liver, Microsomes (PMID 9929512)
- [[NADP results in increased xenobiotic catabolic process] which results in increased degradation of 3,5,5-trimethylhexanoylferrocene] which results in increased abundance of Iron, in Liver, Microsomes (PMID 9929512)
- [Oxygen results in increased xenobiotic catabolic process] which results in increased degradation of 3,5,5-trimethylhexanoylferrocene, in Liver, Microsomes (PMID 9929512)
- [[Oxygen results in increased xenobiotic catabolic process] which results in increased degradation of 3,5,5-trimethylhexanoylferrocene] which results in increased abundance of Iron, in Liver, Microsomes (PMID 9929512)
- [Phenobarbital results in increased xenobiotic catabolic process] which results in increased degradation of 3,5,5-trimethylhexanoylferrocene, in Liver, Microsomes (PMID 9929512)
- [[Phenobarbital results in increased xenobiotic catabolic process] which results in increased degradation of 3,5,5-trimethylhexanoylferrocene] which results in increased abundance of Iron, in Liver, Microsomes (PMID 9929512)
- [Piperonyl Butoxide results in decreased xenobiotic catabolic process] which results in decreased degradation of 3,5,5-trimethylhexanoylferrocene, in Liver, Microsomes (PMID 9929512)
- [[Piperonyl Butoxide results in decreased xenobiotic catabolic process] which results in decreased degradation of 3,5,5-trimethylhexanoylferrocene] which results in decreased abundance of Iron, in Liver, Microsomes (PMID 9929512)
